Candidate Homo sapiens genes, from OCR of the figure and alias matching: TFPI, MSC, TF, FH, C3, C5, CD46, CD55, CD59
Candidate Mus musculus genes, from OCR of the figure and alias matching: Tfpi, Msc, lla, fh, C3, Cd46, Cd55

Caption: MSC Determinants of Immunogenicity, Hemocompatibility and Interaction with the Innate Immune Cascade Systems. (A) The safety and efficacy of infused mesenchymal stromal cell (MSC) products depends on their hemocompatibility profile and concomitant triggering of the instant blood-mediated inflammatory reaction (IBMIR). In analogy to their immunomodulatory features, the cells display a broad array of either regulatory elements or immunogenic triggering factors (e.g. cell bound or secreted regulators of complement and coagulation cascade and cellular immunity). A tight balance between triggering and regulatory elements is decisive for the triggering of IBMIR (incompatibility with blood) or prevention thereof (hemocompatibility). While multiple blood regulatory elements employed by MSCs prevent blood activation akin to mechanism employed by hemocompatible endothelial cells, therapeutic MSC products can also display varying levels of immunogenic triggers, such as highly procoagulant tissue factor (TF/CD142), cellular stress signals (e.g. cell surface exposure of complement and coagulation activating phosphatidylserine resulting from membrane asymmetry upon freeze-thawing), and immunogenic antigens (e.g. allo-, xeno-, and blood group antigens). If these triggers prevail over the regulatory elements, blood-incompatible MSC products that are introduced into the blood stream can trigger the IBMIR, entailing the activation of complement, coagulation, and cellular immune responses, which may compromise MSC product safety and functionality. (B) Considering the coagulation cascade, regulatory elements entail amongst others the secreted tissue factor pathway inhibitor (TFPI) and surface localized heparan-sulfate proteoglycans (HSPGs) that bind antithrombin (AT), which are both strong negative-regulators of the highly procoagulant thrombin (activator of fibrin and platelets). Thrombin is formed upon triggering of the clotting cascade by activation of the extrinsic tissue factor pathway of coagulation (initiated by conversion of factor FVII to FVIIa), or the intrinsic contact activation pathway of coagulation (initiated through conversion of FXII to FXIIa, e.g. upon blood exposure of highly negatively charged basement membrane contained collagen residues). Both arms of the coagulation cascade converge where FX is turned into FXa, that promotes the conversion of prothrombin to thrombin, which in turn elicits conversion of fibrinogen to fibrin, that will form the fibrin clot through cross-linking fibrin fibers, and incorporating activated platelets, erythrocytes, and nucleated white blood cells. (C) Considering the complement cascade, regulatory elements entail the cell surface bound complement regulators CD35, CD46, CD55, CD59 and the secreted complement regulators factor H and I (FH/FI), that can regulate the cascade at different steps, as indicated in the figure, and may thus prevent formation of the final membrane attack complex (MAC) albeit initiation of the earlier steps of complement cascade activation. Activation of the complement cascade can occur via the classical, lectin, and alternative pathways of coagulation, triggered among others via recognition of aberrant cell surface features (e.g. phosphatidylserine exposure upon freeze-thawing) or bound immunoglobulins via C1q (classical pathway), which is then transmitted through activation of the central complement components 3 and 5 (C3/C5), with concomitant formation of cell surface bound opsonins C3b/iC3b/C3dg and soluble chemotactic anaphylatoxins C3a and C5a, that can attract and activate various types of nucleated effector cells, such as T, NK, B cells and various phagocytes (e.g. PMNs, monocytes, macrophages and dendritic cells). (D) Considering the cellular component, as shown in and , MSC possess very potent immunoregulatory features to modulate adaptive and humoral branches of cellular immunity, that may however be compromised or skewed in an unfavorable direction if IBMIR-mediated killing of infused cells occurs to rapidly for the cells to exert their beneficial effects (e.g. induction of cellular humoral response and alloimunization in response to third-party cells). Overall, the triggering of IBMIR by infused therapeutic cell products may lead to coagulation, complement, and platelet activation, fibrin-cross-linking, and clot formation, with concomitant effector cell activation, and consecutive MSC damage and embolization in the microvasculature.
Paper: Mesenchymal Stromal Cells for Enhancing Hematopoietic Engraftment and Treatment of Graft-Versus-Host Disease, Hemorrhages and Acute Respiratory Distress Syndrome. Olle Ringdén, et al. Front Immunol. 2022;13:839844. PMC8973075, F3
Pathway figure: Mesenchymal Stromal Cells for Enhancing Hematopoietic Engraftment and Treatment of Graft-Versus-Host Disease, Hemorrhages and Acute Respiratory Distress Syndrome
